RFFL: pathway-derived functional interactions
Reactome functional interaction network. Organism: Homo sapiens.

- RFFL acts on [activation] RIPK1, TNF, TNFRSF1A, TRADD, TRAF2.
- RFFL acts on [catalysis] RPS27A, TP53, UBA52, UBB, UBC.
- RFFL is acted on by [expression control] NFKB1.